Limb-girdle muscular dystrophy 1C
KEGG disease H00567
Also called: Limb-girdle muscular dystrophy, caveolin myopathy
Category: Nervous system disease; Musculoskeletal disease

Limb-girdle muscular dystrophy (LGMD) is a clinically and genetically heterogeneous group of myopathies characterized by a progressive weakness of the pelvic and shoulder girdle musculature. It has been reported that loss-of-function mutations in caveolin-3 gene are associated with a form of muscular dystrophy, LGMD1C. Caveolins are the principal protein components of caveolae which represent appendages or sub-compartments of plasma membranes.

## Genes
- CAV3 (caveolin 3)

## Pathways
- Endocytosis (hsa04144)
- Focal adhesion (hsa04510)

## Parent group
- Limb-girdle muscular dystrophy

## Classification
- Human diseases in ICD-11 classification > 08 Diseases of the nervous system > Diseases of neuromuscular junction or muscle > Primary disorders of muscles > 8C70  Muscular dystrophy

## Cross-references
- ICD-11: 8C70.40
- MeSH: D049288
- OMIM: 607801

## References
- Minetti C et al. Mutations in the caveolin-3 gene cause autosomal dominant limb-girdle muscular dystrophy. Nat Genet 18:365-8 (1998) PMID:9537420
- de Paula F et al. Mutations in the caveolin-3 gene: When are they pathogenic?
